Reaction catalysed:
- sn-glycerol 3-phosphate + UDP-alpha-D-galactose = 2-(alpha-D-galactosyl)-sn-glycerol 3-phosphate + UDP + H(+)
Rhea reactions: sn-glycerol 3-phosphate + UDP-alpha-D-galactose = 2-(alpha-D-galactosyl)-sn-glycerol 3-phosphate + UDP + H(+) (RHEA:14285)

This is EC 2.4.1.137, sn-glycerol-3-phosphate 2-alpha-galactosyltransferase.
Other names: floridoside-phosphate synthase
Class: Transferases (EC 2.-.-.-) > Glycosyltransferases (EC 2.4.-.-) > Hexosyltransferases (EC 2.4.1.-)
Comments:
- The product is hydrolyzed by a phosphatase to floridoside (cf. EC 2.4.1.96).
